A mathematical model (Homo sapiens)

Compartments: Brain (size 1) BTO:0000142

Species
- a: initial 50; CHEBI:15355. Extracellular concentration of Acetylcholine (ACh)
- b: initial 0; UniProt P05067 APP. Extracellular concentration of β-amyloid
- aRel: initial 1; fixed; CHEBI:15355. Relative concentration of Acetylcholine

Reactions
1. Loss of intracellular choline: a => (nothing)
   modifiers: b (raises the rate), a
   rate = Brain * Loss_of_intracellular_choline_0(k1, a, b)
2. Abeta formation from APP: (nothing) => b
   rate = Brain * Constant_flux__irreversible(k2)
3. Effect of extracellular ACh: b => (nothing)
   modifiers: a (raises the rate)
   rate = Brain * Effect_of_extracellular_ACh_0(k3, a)
4. Decrease in the extracellular concentration of beta-amyloid: b => (nothing)
   modifier: b
   rate = Brain * Decrease_in_the_extracellular_concentration_of_beta_amyloid_0(k4, b)

Rules and equations
- aRel = a / 50

Functions
- Constant_flux__irreversible(v) = v
- Loss_of_intracellular_choline_0(k1, a, b) = k1 * a * b
- Effect_of_extracellular_ACh_0(k3, a) = k3 * a
- Decrease_in_the_extracellular_concentration_of_beta_amyloid_0(k4, b) = k4 * b

Parameters
k1 = 0.007; k2 = 0.33; k3 = 0.0042; k4 = 0.01

This is Ehrenstein2000 - Positive-Feedback model for the loss of acetylcholine in Alzheimer's disease (BioModels BIOMD0000000552).

Organism: Homo sapiens
Publication: PMID 10863547
Annotated as: GO:0008292, DOID:10652

Ehrenstein2000 - Positive-Feedback model for the loss of acetylcholine in Alzheimer's disease
Curated model derived from
BIOMD0000000553
This model is described in the article:
A positive-feedback model for the loss of acetylcholine in Alzheimer's disease.
Ehrenstein G, Galdzicki Z, Lange GD.
Ann. N. Y. Acad. Sci. 2000; 899: 283-291
Abstract:
We describe a two-component positive-feedback system that could account for the large reduction of acetylcholine that is characteristic of patients with Alzheimer's disease (AD). One component is beta-amyloid-induced apoptosis of cholinergic cells, leading to a decrease in acetylcholine. The other component is an increase in the concentration of beta-amyloid in response to a decrease in acetylcholine. We describe each mechanism with a differential equation, and then solve the two equations numerically. The solution provides a description of the time course of the reduction of acetylcholine in AD patients that is consistent with epidemiological data. This model may also provide an explanation for the significant, but lesser, decrease of other neurotransmitters that is characteristic of AD.